Organism: Homo sapiens
Source: UniProt tissue, tissue

Members (2):
COL4A3, COL4A4

Category: Basement membranes of lens capsule